Enzyme: SRPK1
Organism: Homo sapiens
Modification: phosphorylation
Protein name: SRSF protein kinase 1

Substrates and sites (the sources may list a subunit or partner of the modifying enzyme):
- RBM4: Ser309 [HPRD, PhosphoSite]
- RBM8A: Ser166 [HPRD, PhosphoSite, SIGNOR, phosphoELM; PMID 16100109]; Ser168 [HPRD, PhosphoSite, SIGNOR, phosphoELM; PMID 16100109]
- SRPK1: Ser33 [HPRD, PhosphoSite, SIGNOR; PMID 22727668]; Ser309 [HPRD, PhosphoSite, SIGNOR, phosphoELM; PMID 22727668]; Thr326 [PhosphoSite, SIGNOR; PMID 22727668]; Ser587 [PhosphoSite]
- SRSF1: Ser205 [HPRD, PhosphoNetworks, PhosphoSite, phosphoELM]; Ser207 [PhosphoNetworks, PhosphoSite]; Ser209 [PhosphoNetworks, PhosphoSite]; Ser211 [PhosphoNetworks, PhosphoSite]; Ser213 [PhosphoNetworks, PhosphoSite]; Ser215 [PhosphoNetworks, PhosphoSite]; Ser217 [PhosphoNetworks, PhosphoSite]; Ser219 [PhosphoNetworks, PhosphoSite]; Ser221 [PhosphoNetworks, PhosphoSite]; Ser223 [PhosphoNetworks, PhosphoSite]; Ser225 [HPRD, PhosphoNetworks, PhosphoSite]; Ser227 [HPRD, PhosphoNetworks, PhosphoSite]